Equation: shikimate + ATP = 3-phosphoshikimate + ADP + H(+)
Left side:
- shikimate: CHEBI:36208; formula C7H9O5, charge -1; SMILES O=C([O-])C1=C[C@@H](O)[C@@H](O)[C@H](O)C1
- ATP [ATP(4−)]: CHEBI:30616; formula C10H12N5O13P3, charge -4; SMILES Nc1ncnc2c1ncn2[C@@H]1O[C@H](COP(=O)([O-])OP(=O)([O-])OP(=O)([O-])[O-])[C@@H](O)[C@H]1O
Right side:
- 3-phosphoshikimate [3-phosphonatoshikimate(3−)]: CHEBI:145989; formula C7H8O8P, charge -3; SMILES O=C([O-])C1=C[C@@H](OP(=O)([O-])[O-])[C@@H](O)[C@H](O)C1
- ADP [ADP(3−)]: CHEBI:456216; formula C10H12N5O10P2, charge -3; SMILES Nc1ncnc2c1ncn2[C@@H]1O[C@H](COP(=O)([O-])OP(=O)([O-])[O-])[C@@H](O)[C@H]1O
- H(+) [hydron]: CHEBI:15378; formula H, charge 1; SMILES [H+]
Reaction SMILES (left to right): O=C([O-])C1=C[C@@H](O)[C@@H](O)[C@H](O)C1.NC1=NC=NC2=C1N=CN2[C@@H]1O[C@H](COP(=O)([O-])OP(=O)([O-])OP(=O)([O-])[O-])[C@@H](O)[C@H]1O>>O=C([O-])C1=C[C@@H](OP(=O)([O-])[O-])[C@@H](O)[C@H](O)C1.NC1=NC=NC2=C1N=CN2[C@@H]1O[C@H](COP(=O)([O-])OP(=O)([O-])[O-])[C@@H](O)[C@H]1O.[H+]
Status: approved, chemically balanced.

- Methanococcus maripaludis (strain C5 / ATCC BAA-1333): aroK (A4FZL8; by sequence model)
- Methanococcus maripaludis (strain C6 / ATCC BAA-1332): aroK (A9A6N4; by sequence model)
- Methanococcus maripaludis (strain C7 / ATCC BAA-1331): aroK (A6VIV9; by sequence model)
- Methanococcus maripaludis (strain DSM 14266 / JCM 13030 / NBRC 101832 / S2 / LL): aroK (Q6M0F1; by sequence model)
- Methanococcus vannielii (strain ATCC 35089 / DSM 1224 / JCM 13029 / OCM 148 / SB): aroK (A6URV6; by sequence model)
- Methanosarcina acetivorans (strain ATCC 35395 / DSM 2834 / JCM 12185 / C2A): aroK (Q8TR06)
- Methanosarcina mazei (strain ATCC BAA-159 / DSM 3647 / Goe1 / Go1 / JCM 11833 / OCM 88) (Methanosarcina frisia): aroK (Q8PUH2; by sequence model)
- Methanothermobacter thermautotrophicus (strain ATCC 29096 / DSM 1053 / JCM 10044 / NBRC 100330 / Delta H) (Methanobacterium thermoautotrophicum): aroK (O26896)
- Methanothrix thermoacetophila (strain DSM 6194 / JCM 14653 / NBRC 101360 / PT) (Methanosaeta thermophila): aroK (A0B8V5; by sequence model)
- Methylacidiphilum infernorum (isolate V4) (Methylokorus infernorum (strain V4)): aroK (B3DXL1; by sequence model)
- Methylococcus capsulatus (strain ATCC 33009 / NCIMB 11132 / Bath): aroK (Q60BY3; by sequence model)
- Microcystis aeruginosa (strain NIES-843 / IAM M-2473): aroK (B0JFW8; by sequence model)
- Moorella thermoacetica (strain ATCC 39073 / JCM 9320): aroK (Q2RI74; by sequence model)
- Mycobacterium avium (strain 104): aroK (A0QI60; by sequence model)
- Mycobacterium bovis (strain ATCC BAA-935 / AF2122/97): aroK (P0A4Z3; by sequence model)
- Mycobacterium bovis (strain BCG / Pasteur 1173P2): aroK (A1KLN6; by sequence model)
- Mycobacterium leprae (strain TN): aroK (Q9CCS5; by sequence model)
- Mycobacterium marinum (strain ATCC BAA-535 / M): aroK (B2HNC7; by sequence model)
- Mycobacterium tuberculosis (strain ATCC 25177 / H37Ra): aroK (A5U5N8; by sequence model)
- Mycobacterium tuberculosis (strain CDC 1551 / Oshkosh): aroK (P9WPY2)
- Mycobacterium ulcerans (strain Agy99): aroK (A0PPH1; by sequence model)
- Mycolicibacterium paratuberculosis (strain ATCC BAA-968 / K-10) (Mycobacterium paratuberculosis): aroK (Q741J8; by sequence model)
- Mycosarcoma maydis (Corn smut fungus) (Ustilago maydis): UMAG_03607 (Q4P8F6; by sequence model)
- Neisseria gonorrhoeae: aroK (O50467)
- Neisseria gonorrhoeae (strain ATCC 700825 / FA 1090): aroK (Q5FAD3; by sequence model)
- Neisseria meningitidis serogroup A / serotype 4A (strain DSM 15465 / Z2491): aroK (P63599; by sequence model)
- Neisseria meningitidis serogroup B (strain ATCC BAA-335 / MC58): aroK (P63600; by sequence model)
- Neisseria meningitidis serogroup C (strain 053442): aroK (A9M1U5; by sequence model)
- Neurospora crassa (strain ATCC 24698 / 74-OR23-1A / CBS 708.71 / DSM 1257 / FGSC 987): aro-1 (Q8X071; by sequence model)
- Nitratidesulfovibrio vulgaris (strain ATCC 29579 / DSM 644 / CCUG 34227 / NCIMB 8303 / VKM B-1760 / Hildenborough) (Desulfovibrio vulgaris): aroK (Q72DN7; by sequence model)
- Nitrobacter winogradskyi (strain ATCC 25391 / DSM 10237 / CIP 104748 / NCIMB 11846 / Nb-255): aroK (Q3SVM9; by sequence model)
- Nitrosococcus oceani (strain ATCC 19707 / BCRC 17464 / JCM 30415 / NCIMB 11848 / C-107): aroK (Q3JEG4; by sequence model)
- Nitrosomonas europaea (strain ATCC 19718 / CIP 103999 / KCTC 2705 / NBRC 14298): aroK (Q82TC0; by sequence model)
- Nitrosospira multiformis (strain ATCC 25196 / NCIMB 11849 / C 71): aroK (Q2YBB2; by sequence model)
- Nostoc punctiforme (strain ATCC 29133 / PCC 73102): aroK (B2IX35; by sequence model)
- Nostoc sp. (strain PCC 7120 / SAG 25.82 / UTEX 2576): aroK (Q8YXG9; by sequence model)
- Novosphingobium aromaticivorans (strain ATCC 700278 / DSM 12444 / CCUG 56034 / CIP 105152 / NBRC 16084 / F199): aroK (Q2G733; by sequence model)
- Oceanobacillus iheyensis (strain DSM 14371 / CIP 107618 / JCM 11309 / KCTC 3954 / HTE831): aroK (Q8ENM6; by sequence model)
- Oleidesulfovibrio alaskensis (strain ATCC BAA-1058 / DSM 17464 / G20) (Desulfovibrio alaskensis): aroK (Q30XS2; by sequence model)
- Parabacteroides distasonis (strain ATCC 8503 / DSM 20701 / CIP 104284 / JCM 5825 / NCTC 11152): aroK (A6LFQ8; by sequence model)
- Paracidovorax citrulli (strain AAC00-1) (Acidovorax citrulli): aroK (A1TKW2; by sequence model)
- Paracoccidioides brasiliensis (strain Pb03): PABG_02447 (C0S433; by sequence model)
- Paracoccidioides brasiliensis (strain Pb18): PADG_00875 (C1FYJ9; by sequence model)
- Paracoccidioides lutzii (strain ATCC MYA-826 / Pb01) (Paracoccidioides brasiliensis): PAAG_07102 (C1H8L1; by sequence model)
- Paramagnetospirillum magneticum (strain ATCC 700264 / AMB-1) (Magnetospirillum magneticum): aroK (Q2W095; by sequence model)
- Parastagonospora nodorum (strain SN15 / ATCC MYA-4574 / FGSC 10173) (Glume blotch fungus) (Phaeosphaeria nodorum): SNOG_01444 (Q0V3H0; by sequence model)
- Parasynechococcus marenigrum (strain WH8102): aroK (Q7U469; by sequence model)
- Pasteurella multocida (strain Pm70): aroK (P57925; by sequence model)
- Pectobacterium atrosepticum (strain SCRI 1043 / ATCC BAA-672) (Erwinia carotovora subsp. atroseptica): aroK (Q6CZQ8; by sequence model); aroL (Q6D872; by sequence model)
- Pectobacterium carotovorum subsp. carotovorum (strain PC1): aroL (C6DB04; by sequence model)
- Pelotomaculum thermopropionicum (strain DSM 13744 / JCM 10971 / SI): aroK (A5D373; by sequence model)
- Penicillium rubens (strain ATCC 28089 / DSM 1075 / NRRL 1951 / Wisconsin 54-1255) (Penicillium chrysogenum): aroM (B6HAA7; by sequence model)
- Persephonella marina (strain DSM 14350 / EX-H1): aroK (C0QR76; by sequence model)
- Phocaeicola vulgatus (strain ATCC 8482 / DSM 1447 / JCM 5826 / CCUG 4940 / NBRC 14291 / NCTC 11154) (Bacteroides vulgatus): aroK (A6L011; by sequence model)
- Photobacterium profundum (strain SS9): aroK (Q6LVF6; by sequence model)
- Photorhabdus laumondii subsp. laumondii (strain DSM 15139 / CIP 105565 / TT01) (Photorhabdus luminescens subsp. laumondii): aroL (Q7N7B0; by sequence model); aroK (Q7NA55; by sequence model)
- Pneumocystis carinii: arom (Q12659; by sequence model)
- Podospora anserina (strain S / ATCC MYA-4624 / DSM 980 / FGSC 10383) (Pleurage anserina): Pa_6_5280 (B2B223; by sequence model)
- Prochlorococcus marinus (strain MIT 9211): aroK (A9BCW6; by sequence model)
- Prochlorococcus marinus (strain MIT 9303): aroK (A2C650; by sequence model)
- Prochlorococcus marinus (strain MIT 9313): aroK (Q7V904; by sequence model)
- Prochlorococcus marinus (strain NATL2A): aroK (Q46HR4; by sequence model)
- Prochlorococcus marinus (strain SARG / CCMP1375 / SS120): aroK (Q7VE85; by sequence model)
- Prosthecochloris aestuarii (strain DSM 271 / SK 413): aroK (B4S8Z9; by sequence model)
- Pseudoalteromonas atlantica (strain T6c / ATCC BAA-1087): aroK (Q15Y43; by sequence model)
- Pseudoalteromonas translucida (strain TAC 125): aroK (Q3IJC5; by sequence model)
- Pseudomonas aeruginosa (strain ATCC 15692 / DSM 22644 / CIP 104116 / JCM 14847 / LMG 12228 / 1C / PRS 101 / PAO1): aroK (P34003; by sequence model)
- Pseudomonas aeruginosa (strain LESB58): aroK (B7V3D2; by sequence model)
- Pseudomonas aeruginosa (strain UCBPP-PA14): aroK (Q02EX8; by sequence model)
- Pseudomonas entomophila (strain DSM 28517 / CCUG 61470 / CECT 7985 / L48): aroK (Q1IGA8; by sequence model)
- Pseudomonas fluorescens (strain ATCC BAA-477 / NRRL B-23932 / Pf-5): aroK (Q4KJI9; by sequence model)
- Pseudomonas fluorescens (strain Pf0-1): aroK (Q3KJA2; by sequence model)
- Pseudomonas paraeruginosa (strain DSM 24068 / PA7) (Pseudomonas aeruginosa (strain PA7)): aroK (A6VDG0; by sequence model)
- Pseudomonas putida (strain ATCC 47054 / DSM 6125 / CFBP 8728 / NCIMB 11950 / KT2440): aroK (Q88CV1; by sequence model)
- Pseudomonas putida (strain ATCC 700007 / DSM 6899 / JCM 31910 / BCRC 17059 / LMG 24140 / F1): aroK (A5WAB2; by sequence model)
- Pseudomonas savastanoi pv. phaseolicola (strain 1448A / Race 6) (Pseudomonas syringae pv. phaseolicola (strain 1448A / Race 6)): aroK (Q48PH1; by sequence model)
- Pseudomonas syringae pv. syringae (strain B728a): aroK (Q4ZZE4; by sequence model)
- Pseudomonas syringae pv. tomato (strain ATCC BAA-871 / DC3000): aroK (Q87V14; by sequence model)
- Psychrobacter arcticus (strain DSM 17307 / VKM B-2377 / 273-4): aroK (Q4FQI2; by sequence model)
- Psychrobacter cryohalolentis (strain ATCC BAA-1226 / DSM 17306 / VKM B-2378 / K5): aroK (Q1Q8Q8; by sequence model)
- Psychrobacter sp. (strain PRwf-1): aroK (A5WCG4; by sequence model)
- Psychromonas ingrahamii (strain DSM 17664 / CCUG 51855 / 37): aroK (A1SRB6; by sequence model)
- Pyricularia oryzae (strain 70-15 / ATCC MYA-4617 / FGSC 8958) (Rice blast fungus) (Magnaporthe oryzae): MGG_01128 (A4RD09; by sequence model)
- Pyrococcus abyssi (strain GE5 / Orsay): aroK (Q9V1H6)
- Pyrococcus furiosus (strain ATCC 43587 / DSM 3638 / JCM 8422 / Vc1): aroK (Q8U0A5; by sequence model)
- Ralstonia nicotianae (strain ATCC BAA-1114 / GMI1000) (Ralstonia solanacearum): aroK (Q8XV61; by sequence model)
- Rhizobium leguminosarum bv. trifolii (strain WSM2304): aroK (B5ZSI5; by sequence model)
- Rhizobium meliloti (strain 1021) (Ensifer meliloti) (Sinorhizobium meliloti): aroK (Q92ME6; by sequence model)
- Rhodococcus erythropolis (strain PR4 / NBRC 100887): aroK (C0ZZB5; by sequence model)
- Rhodococcus jostii (strain RHA1): aroK (Q0S0N1; by sequence model)
- Rhodopirellula baltica (strain DSM 10527 / NCIMB 13988 / SH1): aroK (Q7UU71; by sequence model)
- Rhodopseudomonas palustris (strain ATCC BAA-98 / CGA009): aroK (Q6NCG8; by sequence model)
- Rhodospirillum rubrum (strain ATCC 11170 / ATH 1.1.1 / DSM 467 / LMG 4362 / NCIMB 8255 / S1): aroK (Q2RMW1; by sequence model)
- Rippkaea orientalis (strain PCC 8801 / RF-1) (Cyanothece sp. (strain PCC 8801)): aroK (B7JZT6; by sequence model)
- Ruegeria pomeroyi (strain ATCC 700808 / DSM 15171 / DSS-3) (Silicibacter pomeroyi): aroK (Q5LSY0; by sequence model)
- Saccharomyces cerevisiae (strain ATCC 204508 / S288c) (Baker's yeast): ARO1 (P08566; by sequence model)
- Saccharomyces cerevisiae (strain JAY291) (Baker's yeast): ARO1 (C7GIN5; by sequence model)
- Saccharomyces cerevisiae (strain Lalvin EC1118 / Prise de mousse) (Baker's yeast): ARO1 (C8Z543; by sequence model)
- Saccharomyces cerevisiae (strain RM11-1a) (Baker's yeast): ARO1 (B3LGE9; by sequence model)
- Saccharomyces cerevisiae (strain YJM789) (Baker's yeast): ARO1 (A6ZY89; by sequence model)
- Saccharopolyspora erythraea (strain ATCC 11635 / DSM 40517 / JCM 4748 / NBRC 13426 / NCIMB 8594 / NRRL 2338): aroK (A4FBE7; by sequence model)
- Salinibacter ruber (strain DSM 13855 / M31): aroK (Q2S4T0; by sequence model)
- Salinispora arenicola (strain CNS-205): aroK (A8LY07; by sequence model)
- Salinispora tropica (strain ATCC BAA-916 / DSM 44818 / JCM 13857 / NBRC 105044 / CNB-440): aroK (A4X608; by sequence model)
- Salmonella agona (strain SL483): aroL (B5EWS0; by sequence model); aroK (B5F8K1; by sequence model)
- Salmonella choleraesuis (strain SC-B67): aroK (Q57IY7; by sequence model); aroL (Q57SH6; by sequence model)
- Salmonella dublin (strain CT_02021853): aroK (B5FJR0; by sequence model); aroL (B5FKP3; by sequence model)
- Salmonella enteritidis PT4 (strain P125109): aroL (B5QTD7; by sequence model); aroK (B5R2D6; by sequence model)
- Salmonella gallinarum (strain 287/91 / NCTC 13346): aroL (B5R5X9; by sequence model); aroK (B5R7M7; by sequence model)
- Salmonella heidelberg (strain SL476): aroL (B4T8M7; by sequence model); aroK (B4TKR3; by sequence model)
- Salmonella newport (strain SL254): aroK (B4SVI9; by sequence model); aroL (B4SW28; by sequence model)
- Salmonella paratyphi A (strain AKU_12601): aroL (B5BDE5; by sequence model); aroK (B5BH30; by sequence model)
- Salmonella paratyphi A (strain ATCC 9150 / SARB42): aroL (Q5PFV5; by sequence model); aroK (Q5PLX1; by sequence model)
- Salmonella paratyphi B (strain ATCC BAA-1250 / SPB7): aroL (A9MX50; by sequence model)
- Salmonella paratyphi C (strain RKS4594): aroL (C0Q7R1; by sequence model)
- Salmonella schwarzengrund (strain CVM19633): aroK (B4TY47; by sequence model); aroL (B4TZG1; by sequence model)
- Salmonella typhi: aroK (P63602; by sequence model); aroL (P63604; by sequence model)
- Salmonella typhimurium (strain LT2 / SGSC1412 / ATCC 700720): aroK (P63601; by sequence model); aroL (P63603; by sequence model)
- Scheffersomyces stipitis (strain ATCC 58785 / CBS 6054 / NBRC 10063 / NRRL Y-11545) (Yeast) (Pichia stipitis): ARO1 (A3LSZ2; by sequence model)
- Schizosaccharomyces japonicus (strain yFS275 / FY16936) (Fission yeast): aro1 (B6JVD0; by sequence model)
- Schizosaccharomyces pombe (strain 972 / ATCC 24843) (Fission yeast): aro1 (Q9P7R0; by sequence model)
- Sclerotinia sclerotiorum (White mold) (Whetzelinia sclerotiorum): (Q5XNP0; by sequence model)
- Sclerotinia sclerotiorum (strain ATCC 18683 / 1980 / Ss-1) (White mold) (Whetzelinia sclerotiorum): SS1G_13550 (A7F7H0; by sequence model)
- Serratia proteamaculans (strain 568): aroL (A8GAI2; by sequence model); aroK (A8GKQ8; by sequence model)
- Shewanella amazonensis (strain ATCC BAA-1098 / SB2B): aroK (A1SB14; by sequence model)
- Shewanella baltica (strain OS155 / ATCC BAA-1091): aroK (A3DA15; by sequence model)
- Shewanella baltica (strain OS185): aroK (A6WTR2; by sequence model)
- Shewanella baltica (strain OS195): aroK (A9L695; by sequence model)
- Shewanella denitrificans (strain OS217 / ATCC BAA-1090 / DSM 15013): aroK (Q12SL9; by sequence model)
- Shewanella frigidimarina (strain NCIMB 400): aroK (Q088S7; by sequence model)
- Shewanella halifaxensis (strain HAW-EB4): aroK (B0TL77; by sequence model)
- Shewanella loihica (strain ATCC BAA-1088 / PV-4): aroK (A3Q9D7; by sequence model)
- Shewanella oneidensis (strain ATCC 700550 / JCM 31522 / CIP 106686 / LMG 19005 / NCIMB 14063 / MR-1): aroK (Q8EK20; by sequence model)
- Shewanella pealeana (strain ATCC 700345 / ANG-SQ1): aroK (A8GZ29; by sequence model)
- Shewanella putrefaciens (strain CN-32 / ATCC BAA-453): aroK (A4YBT1; by sequence model)
- Shewanella sediminis (strain HAW-EB3): aroK (A8G196; by sequence model)
- Shewanella sp. (strain ANA-3): aroK (A0L243; by sequence model)
- Shewanella sp. (strain MR-4): aroK (Q0HDV6; by sequence model)
- Shewanella sp. (strain MR-7): aroK (Q0I053; by sequence model)
- Shewanella sp. (strain W3-18-1): aroK (A1RPQ7; by sequence model)
- Shewanella woodyi (strain ATCC 51908 / MS32): aroK (B1KP71; by sequence model)
- Shigella boydii serotype 18 (strain CDC 3083-94 / BS512): aroK (B2U3J6; by sequence model); aroL (B2U3Z0; by sequence model)
- Shigella boydii serotype 4 (strain Sb227): aroK (Q31VP4; by sequence model); aroL (Q325L0; by sequence model)
- Shigella dysenteriae serotype 1 (strain Sd197): aroK (Q32AK2; by sequence model); aroL (Q32JD7; by sequence model)
- Shigella flexneri: aroK (P0A6E0; by sequence model); aroL (Q83M66; by sequence model)
- Shigella flexneri serotype 5b (strain 8401): aroL (Q0T7K0; by sequence model)
- Shigella sonnei (strain Ss046): aroK (Q3YWN3; by sequence model); aroL (Q3Z522; by sequence model)
- Sodalis glossinidius (strain morsitans): aroK (Q2NQJ1; by sequence model); aroL (Q2NVB6; by sequence model)
- Sordaria macrospora (strain ATCC MYA-333 / DSM 997 / K(L3346) / K-hell): SMAC_02366 (D1ZA70; by sequence model)
- Staphylococcus aureus (strain COL): aroK (Q5HFM1; by sequence model)
- Staphylococcus aureus (strain JH1): aroK (A6U209; by sequence model)
- Staphylococcus aureus (strain JH9): aroK (A5IT66; by sequence model)
- Staphylococcus aureus (strain MRSA252): aroK (Q6GGG1; by sequence model)
- Staphylococcus aureus (strain MSSA476): aroK (Q6G928; by sequence model)
- Staphylococcus aureus (strain MW2): aroK (Q8NWC8; by sequence model)
- Staphylococcus aureus (strain Mu3 / ATCC 700698): aroK (A7X2S4; by sequence model)
- Staphylococcus aureus (strain Mu50 / ATCC 700699): aroK (P63605; by sequence model)
- Staphylococcus aureus (strain N315): aroK (P63606; by sequence model)
- Staphylococcus aureus (strain NCTC 8325 / PS 47): aroK (Q2FY32; by sequence model)
- Staphylococcus aureus (strain Newman): aroK (A6QH82; by sequence model)
- Staphylococcus aureus (strain USA300 / TCH1516): aroK (A8Z477; by sequence model)
- Staphylococcus epidermidis (strain ATCC 12228 / FDA PCI 1200): aroK (Q8CSF2; by sequence model)
- Staphylococcus epidermidis (strain ATCC 35984 / DSM 28319 / BCRC 17069 / CCUG 31568 / BM 3577 / RP62A): aroK (Q5HP11; by sequence model)
- Staphylococcus haemolyticus (strain JCSC1435): aroK (Q4L6N8; by sequence model)
- Staphylococcus saprophyticus subsp. saprophyticus (strain ATCC 15305 / DSM 20229 / NCIMB 8711 / NCTC 7292 / S-41): aroK (Q49XY2; by sequence model)
- Stenotrophomonas maltophilia (strain K279a): aroK (B2FQI7; by sequence model)
- Stenotrophomonas maltophilia (strain R551-3): aroK (B4SSA3; by sequence model)
- Streptococcus equi subsp. zooepidemicus (strain MGCS10565): aroK (B4U247; by sequence model)
- Streptococcus gordonii (strain Challis / ATCC 35105 / BCRC 15272 / CH1 / DL1 / V288): aroK (A8AXY8; by sequence model)
- Streptococcus pyogenes serotype M12 (strain MGAS2096): aroK (Q1JB44; by sequence model)
- Streptococcus pyogenes serotype M12 (strain MGAS9429): aroK (Q1JL88; by sequence model)
- Streptococcus pyogenes serotype M2 (strain MGAS10270): aroK (Q1JGC2; by sequence model)
- Streptococcus pyogenes serotype M4 (strain MGAS10750): aroK (Q1J634; by sequence model)
- Streptococcus pyogenes serotype M49 (strain NZ131): aroK (B5XM06; by sequence model)
- Streptococcus pyogenes serotype M5 (strain Manfredo): aroK (A2RE14; by sequence model)
- Streptococcus suis (strain 05ZYH33): aroK (A4VTX6; by sequence model)
- Streptococcus suis (strain 98HAH33): aroK (A4W070; by sequence model)
- Streptococcus thermophilus (strain ATCC BAA-491 / LMD-9): aroK (Q03LG8; by sequence model)
- Streptomyces avermitilis (strain ATCC 31267 / DSM 46492 / JCM 5070 / NBRC 14893 / NCIMB 12804 / NRRL 8165 / MA-4680): aroK (Q827R9; by sequence model)
- Streptomyces coelicolor (strain ATCC BAA-471 / A3(2) / M145): aroK (Q9KXQ5; by sequence model)
- Sulfurihydrogenibium sp. (strain YO3AOP1): aroK (B2V895; by sequence model)
- Symbiobacterium thermophilum (strain DSM 24528 / JCM 14929 / IAM 14863 / T): aroK (Q67N09; by sequence model)
- Synechococcus elongatus (strain ATCC 33912 / PCC 7942 / FACHB-805) (Anacystis nidulans R2): aroK (Q31PU5; by sequence model)
- Synechococcus sp. (strain ATCC 27144 / PCC 6301 / SAUG 1402/1) (Anacystis nidulans): aroK (Q5N4D3; by sequence model)
- Synechococcus sp. (strain CC9605): aroK (Q3AH55; by sequence model)
- Synechococcus sp. (strain CC9902): aroK (Q3B009; by sequence model)
- Synechococcus sp. (strain JA-2-3B'a(2-13)) (Cyanobacteria bacterium Yellowstone B-Prime): aroK (Q2JKT7; by sequence model)
- Synechococcus sp. (strain JA-3-3Ab) (Cyanobacteria bacterium Yellowstone A-Prime): aroK (Q2JRJ6; by sequence model)
- Synechococcus sp. (strain RCC307): aroK (A5GQN5; by sequence model)
- Synechocystis sp. (strain ATCC 27184 / PCC 6803 / Kazusa): aroK (P72796; by sequence model)
- Syntrophotalea carbinolica (strain DSM 2380 / NBRC 103641 / GraBd1) (Pelobacter carbinolicus): aroK2 (Q3A2J4; by sequence model); aroK1 (Q3A3N8; by sequence model)
- Syntrophus aciditrophicus (strain SB): aroK (Q2LUD6; by sequence model)
- Talaromyces marneffei (strain ATCC 18224 / CBS 334.59 / QM 7333) (Penicillium marneffei): aroM-2 (B6QCA7; by sequence model); aroM-1 (B6QWH9; by sequence model)
- Talaromyces stipitatus (strain ATCC 10500 / CBS 375.48 / QM 6759 / NRRL 1006) (Penicillium stipitatum): aroM (B8M0U4; by sequence model)
- Thanatephorus cucumeris (Black scurf of potato) (Rhizoctonia solani): (Q8J294; by sequence model)
- Thermoanaerobacter pseudethanolicus (strain ATCC 33223 / 39E) (Clostridium thermohydrosulfuricum): aroK (B0K9C2; by sequence model)
- Thermoanaerobacter sp. (strain X514): aroK (B0K0S9; by sequence model)
- Thermobifida fusca (strain YX): aroK (Q47QY8; by sequence model)
- Thermococcus gammatolerans (strain DSM 15229 / JCM 11827 / EJ3): aroK (C5A784; by sequence model)
- Thermococcus kodakarensis (strain ATCC BAA-918 / JCM 12380 / KOD1) (Pyrococcus kodakaraensis (strain KOD1)): aroK (Q5JFT2; by sequence model)
- Thermodesulfovibrio yellowstonii (strain ATCC 51303 / DSM 11347 / YP87): aroK (B5YHI3; by sequence model)
- Thermoplasma acidophilum (strain ATCC 25905 / DSM 1728 / JCM 9062 / NBRC 15155 / AMRC-C165): aroK (Q9HLE5)
- Thermosynechococcus vestitus (strain NIES-2133 / IAM M-273 / BP-1): aroK (Q8DKH7; by sequence model)
- Thermotoga maritima (strain ATCC 43589 / DSM 3109 / JCM 10099 / NBRC 100826 / MSB8): aroKB (Q9WYI3)
- Thermus thermophilus (strain ATCC 27634 / DSM 579 / HB8): aroK (Q5SII4; by sequence model)
- Thermus thermophilus (strain ATCC BAA-163 / DSM 7039 / HB27): aroK (Q72IW2; by sequence model)
- Thioalkalivibrio sulfidiphilus (strain HL-EbGR7): aroK (B8GPV2; by sequence model)
- Thiobacillus denitrificans (strain ATCC 25259 / T1): aroK (Q3SM89; by sequence model)
- Tolumonas auensis (strain DSM 9187 / NBRC 110442 / TA 4): aroK (C4LB08; by sequence model)
- Trichormus variabilis (strain ATCC 29413 / PCC 7937) (Anabaena variabilis): aroK (Q3MFQ9; by sequence model)
- Uncinocarpus reesii (strain UAMH 1704) (Gymnoascus siglerae): UREG_07217 (C4JYG6; by sequence model)
- Verticillium alfalfae (strain VaMs.102 / ATCC MYA-4576 / FGSC 10136) (Verticillium wilt of alfalfa) (Verticillium albo-atrum): VDBG_03429 (C9SE96; by sequence model)
- Vibrio campbellii (strain ATCC BAA-1116): aroK (A7MSY3; by sequence model)
- Vibrio cholerae serotype O1 (strain ATCC 39315 / El Tor Inaba N16961): aroK (Q9KNV1; by sequence model)
- Vibrio cholerae serotype O1 (strain ATCC 39541 / Classical Ogawa 395 / O395): aroK (A5F523; by sequence model)
- Vibrio parahaemolyticus serotype O3:K6 (strain RIMD 2210633): aroK (Q87L67; by sequence model)
- Vibrio vulnificus (strain CMCP6): aroK (Q8DCM1; by sequence model)
- Vibrio vulnificus (strain YJ016): aroK (Q7MH83; by sequence model)
- Wigglesworthia glossinidia brevipalpis: aroK (Q8D1X8)
- Xanthomonas campestris pv. campestris (strain 8004): aroK (Q4UX85; by sequence model)
- Xanthomonas campestris pv. campestris (strain ATCC 33913 / DSM 3586 / NCPPB 528 / LMG 568 / P 25): aroK (Q8P6X4; by sequence model)
- Xanthomonas citri pv. citri (strain 306): aroK (Q8PI88; by sequence model)
- Xanthomonas euvesicatoria pv. vesicatoria (strain 85-10) (Xanthomonas campestris pv. vesicatoria): aroK (Q3BQS2; by sequence model)
- Xanthomonas oryzae pv. oryzae (strain KACC10331 / KXO85): aroK (Q5H3H3; by sequence model)
- Xanthomonas oryzae pv. oryzae (strain MAFF 311018): aroK (Q2P6C8; by sequence model)
- Xanthomonas oryzae pv. oryzae (strain PXO99A): aroK (B2SK35; by sequence model)
- Xylella fastidiosa (strain 9a5c): aroK (Q9PDP4; by sequence model)
- Xylella fastidiosa (strain M12): aroK (B0U6C8; by sequence model)
- Xylella fastidiosa (strain M23): aroK (B2I9G1; by sequence model)
- Xylella fastidiosa (strain Temecula1 / ATCC 700964): aroK (Q87DU8; by sequence model)
- Yarrowia lipolytica (strain CLIB 122 / E 150) (Yeast) (Candida lipolytica): ARO1 (Q6C1X5; by sequence model)
- Yersinia enterocolitica serotype O:8 / biotype 1B (strain NCTC 13174 / 8081): aroL (A1JNV2; by sequence model); aroK (A1JSD4; by sequence model)
- Yersinia pestis: aroL (Q8ZC15; by sequence model); aroK (Q8ZJF7; by sequence model)
- Yersinia pestis (strain Pestoides F): aroK (A4TGU1; by sequence model); aroL (A4TPJ4; by sequence model)
- Yersinia pestis bv. Antiqua (strain Angola): aroL (A9R2W3; by sequence model); aroK (A9R4B0; by sequence model)
- Yersinia pestis bv. Antiqua (strain Antiqua): aroK (Q1C2P2; by sequence model); aroL (Q1C4F3; by sequence model)
- Yersinia pestis bv. Antiqua (strain Nepal516): aroK (Q1CCN9; by sequence model); aroL (Q1CLC0; by sequence model)
- Yersinia pseudotuberculosis serotype I (strain IP32953): aroK (Q664L9; by sequence model); aroL (Q66DY2; by sequence model)
- Yersinia pseudotuberculosis serotype IB (strain PB1/+): aroK (B2K5T5; by sequence model); aroL (B2K6Q9; by sequence model)
- Yersinia pseudotuberculosis serotype O:1b (strain IP 31758): aroL (A7FLH5; by sequence model); aroK (A7FNT6; by sequence model)
- Yersinia pseudotuberculosis serotype O:3 (strain YPIII): aroL (B1JIG7; by sequence model); aroK (B1JIQ3; by sequence model)
- Zygosaccharomyces rouxii (Yeast) (Saccharomyces rouxii): ARO1 (C5DVG6; by sequence model)
- Zymomonas mobilis subsp. mobilis (strain ATCC 31821 / ZM4 / CP4): aroK (Q5NPY7; by sequence model)

Literature: PMID:22876783, PMID:11369852, PMID:11114929

Enzyme classification: EC 2.7.1.71, shikimate kinase
Gene Ontology function: GO:0004765 shikimate kinase activity
Cross-references: EcoCyc SHIKIMATE-KINASE-RXN; KEGG R02412; MetaCyc SHIKIMATE-KINASE-RXN
Rhea entry RHEA:13121. (part 2 of 2)
